Curated chemical-gene interactions, Comparative Toxicogenomics Database (part 1 of 2)
Organism: Mus musculus

The compound results in increased expression of mRNA:
- A2m, A4galt, Abca2, Abcb7, Abcc5, Abcg2, Abr, Ace2, Acnat1, Acot11, Acox3, Acsf2, Acss3, Actn3, Actr3-ps, Acyp1, Acyp2, Adam12, Adamts1, Adamts2, Adamts7, Adamtsl5, Adcy2, Adgrb1, Adgrf4, Adgrg2, Adm, Aff2, Agmo, Agtpbp1, Ahnak2, Ahsa2, Aif1l, Aire, Aknad1, Akr1b10, Aldh4a1, Aldh9a1, Alox12, Alox12b, Amigo1, Ampd3, Ang, Angpt2, Angptl2, Angptl4, Angptl7, Ankrd37, Ankrd46, Anp32a, Anp32e, Antxr1, Anxa1, Anxa13, Aoc2, Aox1, Ap1s2, Aph1c, Apip, Aplf, Apmap, Apob, Apod, Apoe, Apol10a, Apol9a, Aqp1, Aqp11, Arl4a, Arl4d, Armcx3, Asb11, Aspg, Aspn, Asrgl1, Asz1, Atf6b, Atg16l2, Atp8b1, Atxn7l1, Auh, Axl, B2m, B3galnt1, B3gnt2, B4galt5, B4gat1, Bag3, Baiap2l1, Banp, Batf, Bbs7, Bcl2, Bcl7a, Bean1, Becn1, Bet1, Bhlhe40, Bhmt2, Bid, Bloc1s6, Blvrb, Brcc3, Brsk1, Bst1, Btbd3, Btd, Btf3l4, Bub1, Bzw2, C1galt1c1, C1qb, C1qtnf5, C2, C5ar1, Cabs1, Cacna2d1, Cacng7, Cacybp, Calm2, Calm4, Calr4, Camp, Capn6, Capn7, Capza2, Ca13, Ca8, Card19, Cask, Casp12, Casp4, Casp8, Cat, Cbr1, Ccdc125, Ccdc136, Ccdc152, Ccdc34, Ccdc68, Ccdc8, Ccdc80, Ccdc82, Ccdc90b, Cchcr1, Cck, Ccl12, Ccl7, Ccn1, Ccng2 (PMID 37995155)
- Cct8, Cd109, Cd14, Cd177, Cd1d2, Cd200, Cd209g, Cd300lg, Cd302, Cd4, Cd40, Cd6, Cd81, Cd99l2, Cdh18, Cdh6, Cdk18, Cdkal1, Cdkn1a, Cdkn2a, Cdo1, Ceacam18, Cebpd, Cenpf, Cep128, Cep295nl, Cetn2, Cfap36, Chac1, Chic1, Chml, Chmp2b, Chordc1, Chrd, Chrdl1, Chst2, Chst7, Ciao1, Cish, Clcf1, Cldn1, Cldn10, Cldn11, Cldn5, Clec2h, Clec4a2, Clec4n, Clk1, Clmp, Clrn3, Clu, Cnpy4, Cnrip1, Cntnap1, Coch, Col1a1, Col1a2, Col22a1, Col5a2, Col6a4, Col9a2, Colec11, Colgalt2, Commd4, Coq10b, Coro1a, Cox16, Cox7b, Cpa5, Cpe, Cped1, Crabp2, Crb2, Creld1, Crem, Crispld1, Cst3, Ctbs, Ctla2a, Ctla2b, Ctsc, Ctse, Ctsf, Ctsg, Ctsk, Ctso, Ctsz, Cyba, Cyp11a1, Cyp11b1, Cyp1b1, Cyp21a1, Cyp24a1, Cyp27a1, Cyp2d22, Cyp4f16, Cystm1, Dapp1, Dars1, Dck, Dcn, Dctn6, Dcxr, Ddit4, Def6, Degs2, Dek, Des, Dhcr7, Dhfr, Dkk2, Dkk3, Dlk2, Dmrt3, Dnah2os, Dnaja1, Dnajb4, Dnajc22, Dnajc28, Dnajc9, Dnm1, Doc2a, Dok1, Dok6, Dpep1, Dpp7, Dpysl2, Dram2, Dstn, Dubr, Duoxa1, Duoxa2, Dynlt3, E2f5, E2f6, Ebi3, Ebna1bp2, Ecel1, Echdc1, Edn2, Ednra, Eef1a2, Drc8, Egln3, Ehd3, Eid1, Eif1ax, Elavl4, Emc2, Emc7 (PMID 37995155)
- Emilin2, Emp1, Emp3, Emx2, Emx2os, Eno2, Enpp2, Epcam, Epdr1, Epha7, Ephb6, Erich4, Esr1, Evc, Evc2, F13a1, F5, Fabp5, Fam111a, Sir2l1, Fam135b, Fam13c, Fam169b, Fam174c, Entrep1, Entrep3, Mims2, Fancb, Fbln2, Fbln5, Fbp1, Fbp2, Fcer1g, Fcgr1, Fcgrt, Fdps, Fermt3, Fez1, Fgb, Fgf10, Fgg, Fitm2, Fjx1, Fkbp1a-ps2, Fli1, Fmo1, Fmo2, Fosl1, Foxa3, Foxl2os, Foxo6, Frem1, Frzb, Fst, Fstl1, Ftl1-ps1, Fundc2, Fyb1, Fzd1, Fzd2, Fzd9, G0s2, Gabarapl2, Gal3st2b, Galc, Galm, Galnt1, Galnt15, Galt, Gask1b, Gata6, Gatad1, Gatm, Gclm, Gda, Gdf10, Gdpd1, Gdpd3, Gfpt2, Ggn, Ggt5, Ghr, Gimap8, Gja1, Gkn2, Glipr1, Glrx, Gm1604a, Gml, Gml2, Gnas, Gng10, Gng11, Golga7b, Gpc3, Gper1, Gpnmb, Gpr176, Gpr34, Gpr37l1, Gpt2, Gpx3, Gpx8, Grem1, Grem2, Grin2d, Grk5, Gsdmd, Gss, Gstm1, Gstm2, Gstp1, Gstt3, Gtf2i, Gtse1, Guca1b, Gyg1, Gzmb, Gzmc, Gzmf, H1f4, H2bc4, H2-D1, H2-M3, H2-Q4, H2-T23, H3f3a, H4c3, Hand2, Hand2os1, Hao2, Has2, Haus3, Hccs, Hcn3, Hdac2, Hdgfl3, Hdnr, Helb, Hexa, Hey1, Hfe, Hhip, Hid1, Hilpda, Hmgb2, Hopx, Hoxa10, Hoxa11, Hoxa11os (PMID 37995155)
- Hoxa9, Hoxc6, Hoxd10, Hoxd11, Hpgd, Hpse, Hs3st4, Hs6st2, Hsd17b1, Hsd17b12, Hsp90aa1, Hspa1b, Hspa4l, Hspb7, Hspb8, Htra1, Htra3, Hyls1, Ica1l, Icam4, Id4, Idi1, Ier5, Ifi202b, Ifi203, Ifi27l2a, Ifi27l2b, Ifi44, Ifit2, Ifitm1, Ifitm2, Ifitm3, Ifitm6, Ift74, Ift81, Igfals, Igfbp1, Ighm, Igip, Igsf1, Igsf6, Ikzf4, Il11ra1, Il11ra2, Il16, Il17rc, Il18, Il1rl2, Il4i1, Impa1, Ints6l, Ints8, Ipo5, Iscu, Islr, Isoc2a, Itgb7, Itgbl1, Itih1, Itih4, Itm2c, Itpr3, Itpripl1, Jam2, Jam3, Jmjd8, Jph2, Kbtbd3, Kcnab3, Kcne3, Kcnf1, Kcnj16, Kcnn4, Kcnv2, Kctd11, Khdrbs3, Kif4, Klhl7, Klk10, Klk4, Klk7, Klk8, Kprp, Krcc1, Krt17, Lama1, Lancl3, Larp6, Lars2, Layn, Lbp, Lce1g, Lcn2, Lcorl, Ldb2, Leng1, Leprot, Lgals4, Lgals8, Lhfpl2, Lix1l, Loxl1, Loxl3, Lpar6, Lpcat2, Lrrc3, Lrrc3b, Lrrk2, Lrrn4cl, Lta4h, Ltbp1, Ltf, Ly6a, Ly6c1, Ly6c2, Lynx1, Maf, Magee1, Mamdc2, Man2a2, Man2b2, Mansc1, Map2k3os, Map3k14, Map7d2, Mapk3, Masp1, Matn2, Mcm2, Mcm3, Mcm5, Mcoln2, Medag, Melk, Memo1, Mettl4, Mfap2, Mfap5, Mgat3, Mgp, Mgst1, Mid1ip1, Mier3, Mindy4, Mip, Mir100hg, Mis18a, Mkks, Mlkl, Mllt3 (PMID 37995155)
- Mlph, Mmp19, Mmp2, Mmp23, Mndal, Mns1, Morn4, Morrbid, Mov10l1, Mpi, Mr1, Mrap, Mrc1, Mrgprf, Mrgprg, Mrpl35, Mrpl42, Mrpl47, Mrps22, Mrps28, Ms4a4c, Ms4a4d, Ms4a6c, Ms4a6d, Ms4a7, Msc, Msln, Mt1, Mt2, Mt3, Mtap, mt-Co1, Mthfs, Mthfsl, Mtln, Mtmr11, mt-Rnr1, Mucl3, Mustn1, Mx1, Mxra7, Myadm, Myef2, Myl12a, Myo18b, Naa20, Nae1, Nampt, Nars2, Nat14, Nbl1, Nbn, Nccrp1, Ncf2, Ndn, Ndufb4, Ndufc2, Nectin1, Nek3, Nell1, Neu1, Nexn, Nfe2l3, Nfil3, Nfkb2, Ngp, Niban3, Nipal1, Nit1, Nnat, Nos3, Nox4, Npdc1, Nphp1, Npl, Nppb, Npr2, Nptx2, Npy1r, Nr1d1, Nr4a1, Nr4a3, Nrgn, Nt5c, Ntrk1, Nudt11, Nudt14, Nup62cl, Nxph3, Oas2, Ogdhl, Ogfod3, Olfml2b, Olfml3, Opn3, Orm1, Ormdl2, Osbpl5, Osgepl1, Osr1, P2rx4, P2rx7, P2ry6, Pacc1, Pacsin1, Padi2, Pagr1a, Pam, Pamr1, Parp3, Pbld1, Pbld2, Pbx1, Pcbd1, Pcdha10, Pcdhb3, Pcdhga10, Pcdhga5, Pcdhga6, Pcdhgb5, Pcna, Pcyox1l, Pde1b, Pde4b, Pde6c, Pdzrn3, Pear1, Pf4, Pfn2, Pgap1, Pgbd1, Pgr, Phf11d, Phyh, Pi15, Pianp, Pigp, Pik3ip1, Pik3r6, Pir, Pitpnc1, Pitx2, Pkdcc, Pknox2, Pla2g2e, Pla2r1, Plaur, Plcd3, Plce1, Plekha1 (PMID 37995155)
- Plekho1, Plpp1, Plscr3, Plxdc1, Plxdc2, Poglut3, Pola1, Polr2f, Polr2h, Polr3gl, Polr3k, Pon2, Pon3, Ppia, Ppic, Ppid, Ppm1e, Ppp1r14d, Ppp1r1b, Ppwd1, Slc66a3, Prdx1, Prickle2, Prim1, Prkar1a, Prkar2b, Prkg2, Prkra, Prl8a2, Prlr, Prnp, Procr, Prps2, Prrx1, Prrx2, Prss35, Prxl2a, Psca, Psma3, Psmc3ip, Psmc6, Psmd14, Psmd6, Pspc1, Psrc1, Ptch2, Pten, Ptgds, Ptges3l, Ptges3-ps, Ptgr1, Ptk7, Ptn, Ptprk, Ptprn, Ptprz1, Ptrh1, Pts, Pum3, Pvr, Pycard, Pyroxd1, Pyy, Qpct, Qpctl, Qsox2, R3hcc1l, Rab27b, Rab34, Rab3il1, Rab4b, Rabep2, Rac2, Rad18, Ramp3, Ranbp3l, Rap1b, Rapsn, Rara, Rarg, Rassf2, Rbms3, Rbp4, Reck, Retreg1, Rfc4, Rftn2, Rgs10, Rgs19, Rheb, Rhod, Rhox12, Rida, Ripk3, Rln1, Rmrp, Rn7s1, Rn7s2, Rnase2a, Rnase4, Rnf130, Rnf183, Rnf39, Robo1, Robo2, Ror1, Ror2, Rorb, Rorc, Rpf2, Rps6kl1, Rpsa-ps10, Rrm2, Rsph9, Rsrp1, Rsu1, Rtl8c, Runx1, Rusc1, Rxfp1, S100a4, S100a7a, S100a8, Samd13, Samd5, Samd9l, Sav1, Sbds, Scara3, Scg5, Scgb1a1, Scn1b, Scnn1g, Scp2, Sdc2, Sdcbp, Sdcbp2, Sdhb, Sec61a2, Sel1l3, Selenbp1, Selenop, Sema3b, Sema3g, Serpina1a, Serpina3n, Serpinb6a, Serpinb8, Serpinb9b, Serpind1, Serpinf2 (PMID 37995155)
- Serpini1, Sfrp4, Sfrp5, Sfxn3, Sgpp1, Sh3bgrl, Sh3bp5, Shc2, Shisa3, Shisa9, Siglecg, Sigmar1, Sirpa, Slc10a4-ps, Slc10a6, Slc13a3, Slc14a1, Slc16a2, Slc18b1, Slc22a2, Slc24a5, Slc25a29, Slc26a1, Slc35e4, Slc35g2, Slc36a1os, Slc43a3, Slc46a3, Slc66a2, Slc6a12, Slc7a14, Slc7a15, Slc9a9, Slfn4, Slfn8, Slpi, Smarca1, Smc4, Smim10l1, Smim3, Smoc2, Sms, Snapin, Snx2, Snx32, Snx6, Sorbs2, Sox5, Sp100, Spice1, Spns1, Spon1, Spon2, Spop, Spr, Sprr2a3, Sprr2d, Sprr2i, Spsb2, Sptssa, Sqor, Srgn, Srpx2, Ssbp2, Ssc5d, Sstr2, Ssu2, St3gal6, St6galnac3, St6galnac4, St6galnac6, St8sia5, Stab1, Stac2, Stard4, Stbd1, Stfa2l1, Sting1, Stk32a, Stra6l, Stum, Sult5a1, Sumo3, Susd3, Swap70, Synpo2, Syt15, Sytl1, Sytl4, Tacstd2, Tagap, Tax1bp1, Tbce, Tcaf1, Tceal8, Tcf19, Tcf3, Tcf7, Tchhl1, Tcp11l2, Tdo2, Tdrd3, Tex13b, Tfpi2, Tgfa, Tgfb1, Tgfb2, Tgfbi, Tgif2-ps2, Thbs4, Thoc1, Thsd7a, Timp1, Tinag, Tiparp, Tll1, Tlr4, Tm4sf1, Tmbim4, Tmc6, Tmed1, Tmem119, Tmem151a, Tmem163, Tmem169, Tmem176a, Tmem176b, Tmem252, Tmem26, Tmem45b, Tmem47, Tmem50a, Tmtc1, Tnc, Tnfaip2, Tnfrsf10b, Tnfrsf12a, Tnfrsf13b, Tnfrsf21, Tnfsf10, Tnfsf13b, Tnfsf9, Tnik, Cnot12, Tor3a, Tox, Tpd52l1, Tpd52l2, Tpmt, Tpp1 (PMID 37995155)
- Traf3ip3, Trappc13, Trim30a, Trim63, Trp53, Trpc5os, Tshz2, Tspan12, Tspan2, Tspan4, Tspan5, Tspan6, Tspan8, Tspo, Ttc1, Ttc21b, Ttc9, Ttll1, Ttll2, Ttr, Tulp3, Txn1, Txndc15, Ube2v2, Uck2, Ugcg, Ugp2, Ugt1a1, Unc5c, Unc93a, Unc93a2, Usp17ld, Usp2, Usp53, Utp11, Vav1, Vbp1, Vcam1, Vdac2, Vill, Vim, Vmn2r96, Vopp1, Vps26a, Vwa7, Wdr35, Wdr55, Wdr86, Wfdc1, Wfdc3, Wif1, Wnt6, Wrap53, Wrnip1, Wt1, Xkr9, Xlr3c, Xpo1, Xrcc5, Ybx1, Ywhah, Zbtb3, Zc3h12b, Zcchc24, Zcchc9, Zdhhc12, Zdhhc13, Zfp36l1, Zfp385b, Zfp503, Zfp58, Zfp595, Zfp652os, Zfp68, Zfp729b, Zfp78, Zfp804a, Zfp81, Zfp874b, Zfp945, Zfp976, Zic3 (PMID 37995155)
- Acadl, Acot1, Acot2, Adtrp, Aldh3a2, Arpp19, Atad3a, Cpt2, Crat, Creb3l3, Csrp3, Cyp2b10, Cyp2c55, Cyp2c65, Cyp4a31, Cyp4f15, Dbi, Decr1, Dhrs4, Ech1, Eci1, Eci2, Entpd5, Gstm3, Gstm4, Gstt2, Hsdl2, Mat2a, Mpp1, Nagk, Nceh1, Pank1, Pctp, Peg3, Rab9, Rapgef4, Rarres1, Slc22a5, Slc25a20, Srxn1, St3gal5, Tmtc2, Treh, Ttc39a, Vwa8 (PMID 28558994)
- Akr1c18, Ankrd55, Cacna2d4, Cblif, Cd72, Dio2, Egr1, Eif1ad8, Fabp2, H2-Aa, H2-Ab1, Kcnmb2, Krt6a, Ksr2, Lct, Lgi4, Mcoln3, Mgarp, Mmp10, Mmp3, Mmrn1, Myoz2, Ntrk2, Or2v1, Oxtr, P2ry12, Pcdhb16, Pou2f2, S100a5, Saa3, Scgn, Slc15a3, Sult1d1, Topaz1, Trim55, Tspo2 (PMID 37315490)
- Acaa1a, Acaa1b, Acaa2, Acat1, Acat2, Acox1, Acox2, Acsl1, Acsl3, Acsl4, Acsl5, Acss1, Acss2, Cd36, Cpt1b, Dgat1, Ehhadh, Fabp1, Fabp4, Fdft1, Hmgcr, Lpl, Mttp, Nr1h4, Nr1i2, Pltp, Scd2, Slc27a1, Slc27a2, Slc27a4 (PMID 21705711)
- Abcg1, Crim1, Cxcl1, Cyp4a10, Fbxo38, Flg, Id1, Il10, Il1b, Il6, Loricrin, Pla2g12a, Ppard, Serpine1, Tlr5, Tlr6, Tlr7, Tlr8, Tslp (PMID 38458531)
- Adipoq, Cpt1a, Hmgcs2, Plin1, Plin5, Scd3 (PMID 39111555)
- Cyp4a14, Mogat1, Nos2, Pdk4, Scd1 (PMID 23567314)
- Cidec, Fasn, Lipg, Pparg (PMID 28049043)
- Cyp3a11 (PMID 40036302)
- Nr1h3 (PMID 25949234)
- Ppara (PMID 23470359)

The compound results in decreased expression of mRNA:
- Abcb1b, Abcc10, Abhd16a, Abl2, Actn4, Acvr2b, Adamts15, Adap1, Adck2, Adcy8, Adgrl3, Afap1l2, Aff3, Agap3, Agbl4, Agbl5, Ager, Ago2, Agtrap, Aifm2, Ajuba, AK157302, Akap13, Akap6, Aktip, Alox8, Ambra1, Ankrd6, Anks1b, Ano6, Anxa4, Ap1s3, Ap2a2, Ap2b1, Apc2, Apobr, Apoc4, Arf2, Arhgap23, Arhgap31, Arhgap39, Arhgef10l, Arhgef11, Arhgef16, Arhgef18, Arhgef26, Arhgef3, Arhgef37, Arhgef5, Arhgef6, Arid3a, Arid3b, Arih2, Arl14epl, Arrb1, Asap3, Atad3a, Atg13, Atg2b, Atg4d, Atosb, Atp2b4, Atp8b5, Axin1, B3gat2, B4galt1, Bag6, Bak1, Bap1, Basp1, Bcar1, Bcat2, Bdkrb2, Bend3, Bet1l, Bicdl1, Birc2, Bivm, Bmp10, Bms1, Bpifa2, Bud13, Cabin1, Cabp1, Cacna1a, Cactin, Cald1, Camk2n2, Camkk1, Capn1, Capn11, Capn12, Capn9, Ca2, Card14, Carm1, Carnmt1, Casc3, Cass4, Castor1, Catspere2, Cbx7, Ccar2, Ccdc54, Ccdc57, Ccdc86, Ccl5, Cd82, Cd83, Cdc42se2, Cdhr1, Cdip1, Cdk5r1, Cebpb, Celf2, Cep152, Ces2h, Cfap43, Cfap70, Cfap97d2, Chadl, Chd2, Chd3, Chgb, Chn1os3, Chpf2, Cirbp, Clasrp, Clcn7, Clint1, Clip2, Clmn, Cmtm5, Cnnm2, Cnot3, Cntnap3, Cog8, Col26a1, Cox11, Cplx1, Creg1, Creg2, Crybg2, Csmd1, Csnk1d, Csnk2a1-ps3, Csrnp1, Csrnp2, Ctif, Ctr9 (PMID 37995155)
- Cttn, Cuedc1, Cul7, Cux1, Cxcl12, Cxxc5, Cyb561d1, Cyb5b, Cyb5d2, Cyp2s1, Cyp2u1, Cyp4f17, D6Ertd527e, Dao, Dapk1, Daxx, Dbndd1, Dcaf10, Dcaf11, Dcaf8, Dclk2, Dclre1b, Dcp1a, Dcun1d4, Ddb1, Ddi2, Ddx42, Def8, Dennd1a, Dennd2a, Dgcr2, Dgka, Dhx16, Dhx34, Dhx8, Diaph1, Dicer1, Dip2b, Dkk1, Dlg5, Dlgap4, Dlx3, Dmrta2, Dmrta2os, Dna2, Dnaaf2, Dnajb12, Dnajc11, Dnajc16, Dnmt3l, Dok2, Dot1l, Aoc1l1, Dram1, Dus1l, Dusp16, Dusp2, Dynll2, Dynlt1a, Dyrk1a, Dyrk1b, Dyrk2, Ebf4, Efhd1, Efs, Eftud2, Ehd1, Eif2ak3, Eif3j1, Elapor1, Elp1, Eml2, Eml4, Enpp7, Entpd4b, Eogt, Epb41, Epb41l4a, Epn1, Epn3, Epop, Epor, Eprn, Eps8l1, Ermap, Ero1a, Esrp1, Etd, Exo5, Ext2, Extl1, Fabp6, Faf2, Fahd2a, Fam107a, Fam117a, Fam13b, Fhip1a, Fam168b, Fam186a, Fam219a, Fam53b, Fam78b, Sack1b, Sack1g, Sack1h, Fancd2os, Fastk, Fbln1, Fbxl12, Fbxo17, Fbxo27, Fbxo44, Fbxw7, Fbxw8, Fcmr, Fgd3, Fgfr2, Fhdc1, Fhl3, Fignl2, Fiz1, Fkbp15, Flt1, Fn1, Fndc4, Fntb, Fras1, Frem2, Frmpd1, Fus, Fxyd4, Fzr1, Gab1, Gabrp, Gak, Gal, Galnt17, Gapvd1, Gar1, Gata1, Gata2, Gata3, Gatad2a, Gca, Gcm1, Gcn1, Gfod1, Gfra3, Gjb2 (PMID 37995155)
- Gk5, Glce, Glg1, Glyr1, Gmip, Gng7, Golga5, Golgb1, Gon4l, Gosr2, Gp1bb, Gpat4, Gpatch3, Gpr107, Gpr45, Gramd2a, Gramd4, Grid1, Grid2, Grik3, Grik5, Gtf2e1, Gtpbp1, Gucy2c, Gulo, H2bc13, H2bc24, H2bc6, H2bc8, H2bc9, H2-Ea, H2-Q2, Haus2, Hcn4, Hdac4, Hdlbp, Helz, Hepacam, Hes7, Hgh1, Hic1, Hif1an, Hmga2, Hmgxb3, Hnrnpa0, Hnrnpr, Hps5, Hspg2, Ica1, Igf2bp3, Igfbp2, Il1r2, Il25, Il2rg, Ing5, Ints3, Ipp, Iqank1, Iqgap1, Irf2, Irs3, Irx2, Irx3, Irx4, Ism1, Ist1, Itpk1, Itpr1, Jarid2, Jpt2, Jup, Kansl3, Kat14, Kat7, Kazn, Kbtbd7, Kcne2, Kcnh6, Kcnj13, Kcnk12, Kcnk18, Kctd10, Kctd15, Kctd6, Kdm2b, Kdm3b, Kdm4a, Keap1, Khdrbs1, Kif1c, Kifc1, Klf13, Klf16, Klhl12, Klhl25, Klra4, Kmt5a, Kpna6, Lasp1, Lcmt2, Letm1, Cimap2, Lgals7, Lhx8, Limch1, Lipo2, Llgl2, Lmo1, Lmod1, Lmx1b, Lncenc1, Lonrf3, Lpar2, Lpar4, Lpar5, Lrig2, Lrp3, Lrrc1, Lrrc41, Lrrc4c, Lrrc59, Lrrc61, Lrrc75a, Lrrn2, Lsm10, Luzp1, Ly6d, Ly6g6c, Lyrm9, Lysmd4, Lyst, Lzts2, Mab21l3, Macroh2a1, Map2k6, Map3k11, Map3k21, Map4k4, Mapk7, Mapk8ip3, Mau2, Mdk, Med22, Med26, Megf11, Meig1, Mepce, Mfn1, Mfn2, Mgat1 (PMID 37995155)
- Mgat4b, Micall1, Midn, Mief1, Miga1, Miip, Mixl1, Mllt1, Mme, Mmp15, Mnt, Mocs3, Morc2a, Mpzl1, Mrgprc2-ps, Mrgpre, Mrps26, Mrps34, Mrtfa, Mrtfb, Mtarc1, Mtfr1l, Mtmr4, Mtus1, Muc16, Muc4, Myh13, Myh8, Myo5c, Myof, Nacad, Nacc1, Natd1, Nav2, Ncor2, Nectin2, Nfe2, Nfkbil1, Nfx1, Nhlrc1, Nhlrc3, Nhsl1, Niban2, Ninj2, Nol6, Nol9, Nopchap1, Nos1, Noxo1, Npcd, Nr2f6, Nr6a1, Nrde2, Nrip1, Nrtn, Nsd2, Nuak1, Numa1, Nup214, Nup50, Nxph4, Obsl1, Odad3, Ogfod1, Ogfod2, Olig3, Opcml, Osbpl10, Oxct2a, Palm, Pappa2, Pard6g, Parp4, Parva, Pax2, Pax6os1, Pbx4, Pced1c-ps, Pcgf5, Pcif1, Pcnx2, Pcsk6, Pcyt1a, Pde11a, Pde4d, Pdgfrl, Pdxdc1, Peak1, Pelp1, Per1, Pex14, Pfkfb3, Pgam1-ps2, Pgam2, Phactr4, Phc2, Phf20, Phf21a, Phf2os1, Phldb3, Pi4kb, Pias4, Pkib, Pla2g6, Plat, Plb1, Plch2, Plekha5, Plekhg1, Plekhh1, Plekhm2, Plod1, Pltp, Pmepa1, Pmpca, Poldip3, Pole, Polg, Polr1a, Pou6f2, Ppargc1b, Ppfibp2, Ppm1d, Ppp1r10, Ppp1r15b, Ppp1r3g, Ppp2r2c, Ppp6r3, Pprc1, Pramel12, Prdm2, Prkcz, Prl3a1, Prl3c1, Proser2, Psapl1, Psd4, Psg17, Psg19, Pstpip1, Ptdss2, Ptgdr2, Ptk2, Ptpn14, Ptprf, Ptprm, Ptprs, Pwwp4a, Pxdc1, Pycr1 (PMID 37995155)
- Qrfprl, Rab11b, Rab11fip2, Rab11fip4, Rab23, Rab3b, Rab6b, Raf1, Rai1, Ralbp1, Ralgds, Ralgps2, Rap1gap, Rapgef1, Rassf5, Raver1, Rbm20, Rbm27, Rbm4, Rbm47, Rbm6, Rcc1l, Rcsd1, Rdh10, Reep6, Rffl, Rfpl4, Rftn1, Rfwd3, Rgl3, Rgp1, Rhbdd2, Rhob, Rinl, Rnf145, Rnf167, Rnf180, Rnf216, Rnf222, Rnf38, Rnf4, Rnf40, Rnf8, Rpia, Rpl15-ps2, Rpl15-ps6, Rpl17-ps8, Rpl30-ps9, Rpp14, Rprml, Rps6ka2, Rptor, Rragd, Rrn3, Rsad1, Rsph3b, Rtn1, Sbf1, Sbno1, Scaf11, Scaf8, Scand1, Scnn1a, Scrib, Sec16a, Sec22c, Sec24b, Sec61a1, Sema4b, Sema4d, Sema6a, Sema6c, Senp3, Sephs2, Septin9, Serpina12, Sesn1, Sesn2, Sf3a1, Sfn, Sgip1, Sgk2, Sgsh, Sh3bp5l, Mnmip1, Sh3pxd2a, Sh3rf2, Sh3tc2, Shcbp1l, Siah1a, Sirt6, Slc11a2, Slc12a7, Slc16a12, Slc16a3, Slc1a5, Slc20a1, Slc22a15, Slc22a23, Slc24a3, Slc25a43, Slc25a53, Slc26a7, Slc30a9, Slc38a1, Slc38a4, Slc39a14, Slc3a2, Slc41a1, Slc41a2, Slc4a2, Slc4a5, Slc7a2, Slc7a5, Slc7a6, Slc7a8, Slco2a1, Slit1, Smad3, Smad7, Smagp, Smarca4, Smarca5-ps, Smarcd1, Smg5, Smg6, Smg7, Smim40, Smndc1, Snd1, Snph, Snx19, Snx21, Snx22, Snx27, Snx30, Snx33, Mtcl2, Sos1, Specc1l, Spart, Spryd3, Spsb3, Srrm1, Srsf4, Ssh1, St8sia2, Stard8, Stau1, Stox2 (PMID 37995155)
- Strip1, Stx17, Stx5a, Sugp1, Supt6, Syn2, Syna, Synb, Sync, Syt14, Tacc2, Tamm41, Tars2, Tatdn2, Tbc1d10a, Tbc1d14, Tbc1d16, Tbc1d20, Tbc1d22b, Tbc1d4, Tbc1d9, Tbx3os1, Tcerg1, Tctn1, Tdg, Tdrd1, Tdrp, Tead4, Tesk2, Tfap2a, Tfeb, Thrap3, Tiam1, Tle3, Tmc4, Slc38a12, Tmem147os, Tmem179, Tmem200b, Tmem201, Tmem214, Tmem229b, Tmem248, Tmem263, Tmem52b, Tmem63a, Tmem69, Tmem94, Tnf, Tnks, Tnnc1, Tnrc18, Top3a, Tor2a, Tox3, Tox4, Traf7, Tram2, Trib3, Trim26, Trim27, Trim39, Trim44, Trp53i11, Trpc4ap, Tsen54, Tspan33, Tspan9, Ttc39c, Ttll3, Ttll5, Tulp1, Tulp4, Tut1, Twnk, Txlna, Txndc11, Ube2j2, Ube2ql1, Ube3b, Ubr4, Unc13d, Urgcp, Usf2, Usp27x, Usp29, Usp30, Usp48, Vamp2, Vasp, Vax2, Vmac, Vmn1r46, Vmn1r81, Vps26b, Vps33a, Vps37a, Vps39, Vps8, Vwa2, Vwa5b2, Wapl, Wbp1l, Wdfy2, Wdr5, Wdr77, Wdr91, Wipi2, Wnk3, Wnt7b, Wwc2, Wwp1, Wwtr1, Xirp1, Xkrx, Xpnpep3, Yeats2, Ykt6, Ypel4, Ywhaz, Zbed6, Zbtb10, Zbtb11os1, Zbtb37, Zbtb9, Zdhhc8, Zdhhc9, Zfp106, Zfp113, Zfp125, Zfp185, Zfp212, Zfp251, Zfp280b, Zfp385c, Zfp46, Zfp507, Zfp553, Zfp568, Zfp574, Zfp592, Zfp597, Zfp622, Zfp628, Zfp668, Zfp687, Zfp706, Zfp710, Zfp771, Zfp777 (PMID 37995155)
- Zfp783, Zfp827, Zfp866, Zfp933, Zfp965, Zfp984, Zfp991, Zfp993, Zfpl1, Zfpm1, Zfyve28, Zic2, Zim1, Zkscan1, Znf41-ps, Zscan21, Zscan25, Zswim1, Zxdc, Zyg11a (PMID 37995155)
- Abca1, Abcb11, Abcg5, Abcg8, Acsm1, Acsm3, Apoa1, Apoa5, Cyp7a1, Dgat2, Fabp2, Fabp7, Lcat, Lipc, Nr1h2, Nr1h3, Ppara, Ppargc1a, Scarb1, Slc10a1, Slc10a2, Slc27a5 (PMID 21705711)
- Abhd12b, Amy1, Brinp2, Cntfr, Dnah11, Dppa2, Efcc1, Gdpd3, Hrh2, Jph4, Kcnk9, Matcap2, Pramel1, Rasl10b, Rpl26, Serpinb5, Slc6a13, Svop, Tdpoz4, Tex15, Ubtfl1, Zfp872 (PMID 37315490)
- Avpr1a, Pparg (PMID 38458531)
- Ddit3 (PMID 23567314)

The compound results in increased expression of protein:
- Adipoq (PMID 34464680)
- Alpl (PMID 29694846)
- Cd36 (PMID 37315490)

The compound results in increased activity of protein:
- Nfe2l2, Nr1i3, Ppara (PMID 30203046)

The compound results in increased splicing of mRNA:
- Slc1a5, Slc7a7 (PMID 37995155)

The compound affects the expression of mRNA:
- Cpt1b (PMID 23567314)

The compound results in decreased expression of protein:
- Fabp2 (PMID 37315490)

Interactions in context:
- [2-chloro-5-nitrobenzanilide co-treated with the compound] results in decreased expression of ACADM mRNA (PMID 39111555)
- [perfluorooctanoic acid co-treated with perfluorooctane sulfonic acid co-treated with perfluoro-n-nonanoic acid co-treated with the compound co-treated with ammonium 2,3,3,3-tetrafluoro-2-(heptafluoropropoxy)-propanoate] results in decreased expression of ACE2 mRNA (PMID 36270329)
- [2-chloro-5-nitrobenzanilide co-treated with the compound] results in decreased expression of ADIPOQ mRNA (PMID 39111555)
- 2-chloro-5-nitrobenzanilide inhibits the reaction [the compound results in increased expression of ADIPOQ mRNA] (PMID 39111555)
- [Dietary Fats co-treated with the compound] affects the expression of ADIPOQ mRNA (PMID 39111555)
- [Dietary Fats co-treated with perfluorooctanoic acid co-treated with perfluorooctane sulfonic acid co-treated with the compound] results in increased expression of ADIPOQ protein (PMID 34464680)
- Dietary Fats inhibits the reaction [the compound results in increased expression of ADIPOQ protein] (PMID 34464680)
- Dietary Fats inhibits the reaction [[perfluorooctanoic acid co-treated with perfluorooctane sulfonic acid co-treated with the compound] results in increased expression of ADIPOQ protein] (PMID 34464680)
- [the compound co-treated with Dietary Fats] results in increased expression of ADIPOQ protein (PMID 34464680)
- [perfluorooctane sulfonic acid co-treated with perfluorooctanoic acid co-treated with perfluoro-n-nonanoic acid co-treated with the compound co-treated with ammonium 2,3,3,3-tetrafluoro-2-(heptafluoropropoxy)-propanoate] results in increased expression of ADIPOQ mRNA (PMID 39111555)
- [perfluorooctanoic acid co-treated with perfluorooctane sulfonic acid co-treated with the compound co-treated with Dietary Fats] results in increased expression of ADIPOQ protein (PMID 34464680)
- [perfluorooctanoic acid co-treated with perfluorooctane sulfonic acid co-treated with the compound] results in increased expression of ADIPOQ protein (PMID 34464680)
- [perfluorooctanoic acid co-treated with perfluorooctane sulfonic acid co-treated with perfluoro-n-nonanoic acid co-treated with the compound co-treated with ammonium 2,3,3,3-tetrafluoro-2-(heptafluoropropoxy)-propanoate] results in decreased expression of ALAS2 mRNA (PMID 36270329)
- [perfluorooctanoic acid co-treated with perfluorooctane sulfonic acid co-treated with perfluoro-n-nonanoic acid co-treated with the compound co-treated with ammonium 2,3,3,3-tetrafluoro-2-(heptafluoropropoxy)-propanoate] results in decreased expression of ANPEP mRNA (PMID 36270329)

Compound: perfluorohexanesulfonic acid (MeSH C471071)
